# GRK6 (G protein-coupled receptor kinase 6)

Organism: Oryctolagus cuniculus
Source: PhosphoSitePlus kinase-substrate dataset
Notation: residue and position, then seven residues on each side, with modifiable residues in lower case

Substrates (1):
- NHERF1 (NHERF family PDZ scaffold protein 1): S289 PALARsAssDTSEEL in EBP50_C (in vivo and in vitro, human kinase)
